# GYG2
Organism: Homo sapiens

Complexes listed under this subunit:
GYG2 x2 [PDB; PDB:4ueg]
GYG2, GYS2 [KEGG-MEDICUS]
GYG2 x4, GYS1 x4 [KEGG-MEDICUS, PDB; PDB:8z0a]
α-D-glucosyl-glycogenin: CHEBI:58885, GYG2 [SIGNOR]